CTP biosynthesis via de novo pathway in Delftia acidovorans (strain DSM 14801 / SPH-1)

Class: Pyrimidine metabolism

Sub-pathway: CTP from UDP
Step 2 of 2: CTP synthase, gene pyrG (Daci_5105), UniProt A9BN39, EC 6.3.4.2
  UTP + L-glutamine + ATP + H2O = CTP + L-glutamate + ADP + phosphate + 2 H(+) [RHEA:26426]
  L-glutamine + H2O = L-glutamate + NH4(+) [RHEA:15889]
  UTP + NH4(+) + ATP = CTP + ADP + phosphate + 2 H(+) [RHEA:16597]
  Regulation: Allosterically activated by GTP, when glutamine is the substrate; GTP has no effect on the reaction when ammonia is the substrate. The allosteric effector GTP functions by stabilizing the protein conformation that binds the tetrahedral intermediate(s) formed during glutamine hydrolysis. Inhibited by the product CTP, via allosteric rather than competitive inhibition.
  Function: Catalyzes the ATP-dependent amination of UTP to CTP with either L-glutamine or ammonia as the source of nitrogen. Regulates intracellular CTP levels through interactions with the four ribonucleotide triphosphates.
  Evidence for the pathway: by sequence model
